Pto Interaction Proteins: Critical Regulators in Plant Development and Stress Response
Pto Interaction Proteins: Critical Regulators in Plant Development and Stress Response. Meihong Sun, et al. Front Plant Sci. 2022;13:774229. PMC8960991, F3

The regulation pathway of Pti1 in defense response and ROS signal in plant. (A) In tomato, the pathogen Pst injected the effector protein AvrPto into cell through type III secretion system. The Pto protein kinase can specifically recognize and interact with AvrPto, being activated through autophosphorylation, and then phosphorylated SlPti1a for triggering the programmed cell death in plant ETI response. Besides, SlPti1a and SlPti1b regulated ROS production and the downstream MAPK signaling pathway during the PTI process. (B) In rice, OsPti1a negatively regulated disease resistance by suppressing the expression of OsRAR1 in ETI during the infection of pathogenic bacteria. The pathogen infection also caused the independent ROS signal and PA signal and activated OsPDK1-OsOXI1-OsPti1a phosphorylation cascade in PTI. (C) In Arabidopsis, similar AtPDK1-AtOXI1-AtPti1-2/AtPti1-4 phosphorylation cascades also existed in response to PA signal. AtMPK3/AtMPK6 phosphorylated AtPti1-4 and OXI1, forming a feedback loop. AtPti1-2 promoted the expression of GST6 and HSP18.2 to scavenge ROS under oxidative stress. AvrPto, avirulence Pto; ETI, effector-triggered immunity; GST6, glutathione S-transferase 6; HSP, heat-shock proteins; MAPK, mitogen-associated protein kinases; OXI1, oxidative signal-inducible1; PA, phosphatidic acid; PDK1, 3-phosphoinositide-dependent protein kinase 1; Pst, Pseudomonas syringae pv. Tomato; PTI, pathogen-associated molecular patterns-triggered immunity; RAR1, required for Mla12 resistance. : signal transformation; : protein interaction; : transcriptional regulation; : signal molecule from Pst DC3000; : immune response; the broke line indicates indirect relationship, and the solid line indicates direct relationship.

Automatic matches of the figure's words to Homo sapiens gene names (unchecked): PDK1
